The H+- or Na+-translocating F-type, V-type and A-type ATPase (F-ATPase) Superfamily (TC 3.A.2) (part 3 of 3)
============================================================

Transporter Classification Database family. Class 3: Primary Active Transporters; subclass 3.A: P-P-bond-hydrolysis-driven transporters. 30 transport systems.

3.A.2.3.3  Two sector V-type ATPase or ATP synthase of 12 subunits.
Example: V-type ATPase of Treponema pallidum AtpI1, AtpD1, AtpB1, AtpA1, NtpK, AtpD2, AtpB2, AtpA2, AtpF, NtpI2, plus two uncharacterized proteins. [Spirochaetes]
Substrates: hydron
Proteins: atpI1 (O83444) - V-type ATP synthase subunit I 1 - Treponema pallidum (strain DSM 117211 / Nichols) - 8 TMS; atpD1 (O83443) - V-type ATP synthase subunit D 1 - Treponema pallidum (strain DSM 117211 / Nichols) - 1 TMS; atpB1 (O83442) - V-type ATP synthase beta chain 1 - Treponema pallidum (strain DSM 117211 / Nichols) - 1 TMS; atpA1 (O83441) - V-type ATP synthase alpha chain 1 - Treponema pallidum (strain DSM 117211 / Nichols); TPANIC_RS02100 (O83445) - Two-sector ATPase, V(0) subunit K - Treponema pallidum (strain Nichols) - 4 TMS; atpD2 (O83539) - V-type ATP synthase subunit D 2 - Treponema pallidum (strain DSM 117211 / Nichols); atpB2 (O83540) - V-type ATP synthase beta chain 2 - Treponema pallidum (strain DSM 117211 / Nichols); atpA2 (O83541) - V-type ATP synthase alpha chain 2 - Treponema pallidum (strain DSM 117211 / Nichols); O83543 - Two-sector ATPase, V(1) subunit F - Treponema pallidum (strain Nichols) - 1 TMS; TPANIC_RS02600 (O83542) - Uncharacterized protein - Treponema pallidum (strain Nichols); R9UW27 - Two-sector ATPase, V(0) subunit I - Treponema pallidum (strain Nichols) - 9 TMS; TP_0534 (O83545) - Uncharacterized protein TP_0534 - Treponema pallidum (strain DSM 117211 / Nichols) - 1 TMS